Fenretinide (part 2 of 2)
Homo sapiens, Comparative Toxicogenomics Database, MeSH D017313

- Fenretinide inhibits the reaction [Okadaic Acid results in increased activity of NFKB1 protein] (PMID 16230421)
- Fenretinide inhibits the reaction [pervanadate results in increased activity of NFKB1 protein] (PMID 16230421)
- Fenretinide inhibits the reaction [Tetradecanoylphorbol Acetate results in increased activity of NFKB1 protein] (PMID 16230421)
- Fenretinide inhibits the reaction [TNF protein results in increased activity of NFKB1 protein] (PMID 16230421)
- Fenretinide inhibits the reaction [TNF protein results in increased phosphorylation of and results in increased degradation of NFKBIA protein] (PMID 16230421)
- [Fenretinide co-treated with scriptaid] results in decreased expression of NQO1 mRNA (PMID 21319187)
- [Fenretinide co-treated with trichostatin A] results in decreased expression of NQO1 mRNA (PMID 21319187)
- [Fenretinide co-treated with scriptaid] affects the localization of NR4A1 protein (PMID 21319187)
- [Fenretinide co-treated with trichostatin A] affects the localization of NR4A1 protein (PMID 21319187)
- Fenretinide promotes the reaction [scriptaid results in increased expression of NR4A1 mRNA] (PMID 21319187)
- Fenretinide promotes the reaction [scriptaid results in increased expression of NR4A1 protein] (PMID 21319187)
- Fenretinide promotes the reaction [trichostatin A results in increased expression of NR4A1 mRNA] (PMID 21319187)
- Fenretinide promotes the reaction [trichostatin A results in increased expression of NR4A1 protein] (PMID 21319187)
- NR4A1 protein affects the susceptibility to Fenretinide (PMID 19912993)
- RARB protein promotes the reaction [Fenretinide promotes the reaction [scriptaid results in increased expression of NR4A1 protein]] (PMID 21319187)
- RARB protein promotes the reaction [Fenretinide promotes the reaction [trichostatin A results in increased expression of NR4A1 protein]] (PMID 21319187)
- RARB protein promotes the reaction [Fenretinide results in increased expression of NR4A1 protein] (PMID 21319187)
- trichostatin A promotes the reaction [Fenretinide results in increased expression of NR4A1 mRNA] (PMID 21319187)
- 2-(2-amino-3-methoxyphenyl)-4H-1-benzopyran-4-one inhibits the reaction [Fenretinide results in increased cleavage of PARP1 protein] (PMID 16407847)
- 2-(4-nitrophenyl)-4-(4-fluorophenyl)-5-(4-pyridinyl)-1H-imidazole inhibits the reaction [Fenretinide results in increased cleavage of PARP1 protein] (PMID 16407847)
- Acetylcysteine inhibits the reaction [Fenretinide results in increased cleavage of PARP1 protein] (PMID 25246272)
- Ascorbic Acid inhibits the reaction [Fenretinide results in increased cleavage of PARP1 protein] (PMID 16407847)
- BI D1870 inhibits the reaction [Fenretinide results in increased cleavage of PARP1 protein] (PMID 25246272)
- bisindolylmaleimide I inhibits the reaction [Fenretinide results in increased cleavage of PARP1 protein] (PMID 16407847)
- Butylated Hydroxyanisole inhibits the reaction [Fenretinide results in increased cleavage of PARP1 protein] (PMID 16407847)
- Deoxyglucose inhibits the reaction [Fenretinide results in increased cleavage of PARP1 protein] (PMID 25246272)
- [Fenretinide co-treated with TNFSF10 protein] results in increased cleavage of PARP1 protein (PMID 17273769)
- Fenretinide promotes the reaction [TNF protein results in increased cleavage of PARP1 protein] (PMID 16230421)
- pyrazolanthrone inhibits the reaction [Fenretinide results in increased cleavage of PARP1 protein] (PMID 16407847)
- S-ethyl glutathione inhibits the reaction [Fenretinide results in increased cleavage of PARP1 protein] (PMID 25246272)
- U 0126 inhibits the reaction [Fenretinide results in increased cleavage of PARP1 protein] (PMID 25246272)
- Ascorbic Acid inhibits the reaction [Fenretinide results in increased expression of PDIA3 mRNA] (PMID 17353921)
- Ascorbic Acid inhibits the reaction [Fenretinide results in increased expression of PDIA3 protein] (PMID 17353921)
- Ascorbic Acid inhibits the reaction [Fenretinide results in increased expression of PMAIP1 mRNA] (PMID 17216584)
- baicalein inhibits the reaction [Fenretinide results in increased expression of PMAIP1 mRNA] (PMID 17216584)
- Cycloheximide inhibits the reaction [Fenretinide results in increased expression of PMAIP1 protein] (PMID 17216584)
- Fenretinide inhibits the reaction [TNF protein results in increased expression of PTGS2 mRNA] (PMID 16230421)
- Fenretinide inhibits the reaction [TNF protein results in increased expression of PTGS2 protein] (PMID 16230421)
- PTGS2 protein results in decreased susceptibility to Fenretinide (PMID 16127422)
- [PTGS2 protein results in increased chemical synthesis of Dinoprostone] which results in decreased susceptibility to Fenretinide (PMID 16127422)
- Fenretinide promotes the reaction [scriptaid results in increased expression of RARB mRNA] (PMID 21319187)
- Fenretinide promotes the reaction [trichostatin A results in increased expression of RARB mRNA] (PMID 21319187)
- scriptaid promotes the reaction [Fenretinide results in increased expression of RARB mRNA] (PMID 21319187)
- trichostatin A promotes the reaction [Fenretinide results in increased expression of RARB mRNA] (PMID 21319187)
- Fenretinide analog inhibits the reaction [Vitamin A promotes the reaction [RBP4 protein binds to TTR protein]] (PMID 21591606)
- [Fenretinide binds to RBP4 protein] inhibits the reaction [RBP4 protein binds to TTR protein] (PMID 21591606)
- Bortezomib promotes the reaction [Fenretinide inhibits the reaction [TNF protein results in increased activity of RELA protein]] (PMID 16230421)
- Fenretinide inhibits the reaction [Hydrogen Peroxide results in increased activity of RELA protein] (PMID 16230421)
- Fenretinide inhibits the reaction [Okadaic Acid results in increased activity of RELA protein] (PMID 16230421)
- Fenretinide inhibits the reaction [pervanadate results in increased activity of RELA protein] (PMID 16230421)
- Fenretinide inhibits the reaction [Tetradecanoylphorbol Acetate results in increased activity of RELA protein] (PMID 16230421)
- Fenretinide inhibits the reaction [TNF protein results in increased activity of RELA protein] (PMID 16230421)
- Fenretinide inhibits the reaction [TNF protein results in increased phosphorylation of and affects the localization of RELA protein] (PMID 16230421)
- U 0126 inhibits the reaction [Fenretinide results in increased phosphorylation of RPS6KA2 protein] (PMID 25246272)
- Fenretinide inhibits the reaction [TNF protein results in increased expression of TRAF1 protein] (PMID 16230421)
- Fenretinide inhibits the reaction [TNF protein results in increased expression of VEGFA protein] (PMID 16230421)
- Cholecalciferol promotes the reaction [Fenretinide results in increased expression of VDR] (PMID 17024972)
- Cholecalciferol promotes the reaction [Fenretinide results in decreased expression of VIM] (PMID 17024972)
- Ascorbic Acid inhibits the reaction [Fenretinide results in decreased expression of XRCC1 protein] (PMID 16124896)
- [Fenretinide results in increased abundance of Reactive Oxygen Species] which results in decreased expression of XRCC1 protein (PMID 16124896)

Effects on cell and tissue processes:
- Fenretinide results in increased apoptotic DNA fragmentation, in Lung, Cell Line, Tumor (PMID 9607596)
- Fenretinide results in increased apoptotic DNA fragmentation, in Jurkat Cells (PMID 9343396)
- 3-methyladenine promotes the reaction [Fenretinide results in increased apoptotic process], in HeLa Cells (PMID 20637870)
- Acetylcysteine inhibits the reaction [Fenretinide results in increased apoptotic process], in HL-60 Cells (PMID 7811993)
- alpha-Tocopherol inhibits the reaction [Fenretinide results in increased apoptotic process], in HL-60 Cells (PMID 7811993)
- Ascorbic Acid inhibits the reaction [Fenretinide results in increased apoptotic process], in HL-60 Cells (PMID 7811993)
- ATF3 mutant form promotes the reaction [Fenretinide results in increased apoptotic process], in Melanocytes, Cell Line, Tumor (PMID 20022965)
- [ATF4 mutant form results in decreased expression of ATF3 protein] inhibits the reaction [Fenretinide results in increased apoptotic process], in Melanocytes, Cell Line, Tumor (PMID 20022965)
- [ATF4 mutant form results in decreased expression of ATF3 protein] inhibits the reaction [Fenretinide results in increased apoptotic process], in Brain, Cell Line, Tumor (PMID 20022965)
- ATF4 protein promotes the reaction [Fenretinide results in increased apoptotic process], in Melanocytes, Cell Line, Tumor (PMID 20022965)
- BCL2 protein affects the reaction [Fenretinide results in increased apoptotic process], in HL-60 Cells (PMID 7811993)
- BCL2 protein affects the reaction [Fenretinide results in increased apoptotic process], in Jurkat Cells (PMID 7811993)
- BCL2 protein affects the reaction [Fenretinide results in increased apoptotic process], in Cell Line, Tumor (PMID 7811993)
- [Calcitriol results in increased cell differentiation] inhibits the reaction [Fenretinide results in increased apoptotic process], in HL-60 Cells (PMID 7811993)
- Chloroquine promotes the reaction [Fenretinide results in increased apoptotic process], in HeLa Cells (PMID 20637870)
- Cycloheximide inhibits the reaction [Fenretinide results in increased apoptotic process], in HL-60 Cells (PMID 7811993)
- Dactinomycin inhibits the reaction [Fenretinide results in increased apoptotic process], in HL-60 Cells (PMID 7811993)
- DDIT3 mutant form promotes the reaction [Fenretinide results in increased apoptotic process], in Melanocytes, Cell Line, Tumor (PMID 20022965)
- DDIT3 mutant form promotes the reaction [Fenretinide results in increased apoptotic process], in Brain, Cell Line, Tumor (PMID 20022965)
- debromoaplysiatoxin inhibits the reaction [Fenretinide results in increased apoptotic process], in HL-60 Cells (PMID 7811993)
- debromoaplysiatoxin inhibits the reaction [Fenretinide results in increased apoptotic process], in Cell Line, Tumor (PMID 7811993)
- Deferoxamine inhibits the reaction [Fenretinide results in increased apoptotic process], in HL-60 Cells (PMID 7811993)
- EIF2AK3 mutant form promotes the reaction [Fenretinide results in increased apoptotic process], in Melanocytes, Cell Line, Tumor (PMID 20022965)
- Fenretinide results in increased apoptotic process, in HL-60 Cells (PMID 7811993)
- Fenretinide results in increased apoptotic process, in Cell Line, Tumor (PMID 7811993)
- Fenretinide results in increased apoptotic process, in Melanocytes, Cell Line, Tumor (PMID 20022965, 20546536)
- Fenretinide results in increased apoptotic process, in Brain, Cell Line, Tumor (PMID 20022965)
- Fenretinide results in increased apoptotic process, in Neuroglia, Cell Line, Tumor (PMID 16675469)
- Fenretinide results in increased apoptotic process, in HeLa Cells (PMID 20637870)
- Fenretinide results in increased apoptotic process, in Lung, Cell Line, Tumor (PMID 9607596)
- Fenretinide results in increased apoptotic process, in Mammary Glands, Human, Cell Line, Tumor (PMID 12213221, 14592467)
- Fenretinide results in increased apoptotic process, in Hepatocytes, Cell Line, Tumor (PMID 17159502)
- Fenretinide results in increased apoptotic process, in Jurkat Cells (PMID 9343396)
- Heparin inhibits the reaction [Fenretinide results in increased apoptotic process], in Neuroglia, Cell Line, Tumor (PMID 16675469)
- HIF1A mutant form promotes the reaction [Fenretinide results in increased apoptotic process], in HeLa Cells (PMID 20637870)
- HSPA5 mutant form promotes the reaction [Fenretinide results in increased apoptotic process], in Melanocytes, Cell Line, Tumor (PMID 20546536)
- Tetradecanoylphorbol Acetate inhibits the reaction [Fenretinide results in increased apoptotic process], in HL-60 Cells (PMID 7811993)
- Tetradecanoylphorbol Acetate inhibits the reaction [Fenretinide results in increased apoptotic process], in Cell Line, Tumor (PMID 7811993)
- [Tretinoin results in increased cell differentiation] inhibits the reaction [Fenretinide results in increased apoptotic process], in HL-60 Cells (PMID 7811993)
- Zinc inhibits the reaction [Fenretinide results in increased apoptotic process], in HL-60 Cells (PMID 7811993)
- 3-methyladenine inhibits the reaction [Fenretinide results in increased autophagy], in HeLa Cells (PMID 20637870)
- Chloroquine inhibits the reaction [Fenretinide results in increased autophagy], in HeLa Cells (PMID 20637870)
- Fenretinide results in increased autophagy, in HeLa Cells (PMID 20637870)
- HIF1A mutant form inhibits the reaction [Fenretinide results in increased autophagy], in HeLa Cells (PMID 20637870)
- Fenretinide results in increased calcium-mediated signaling, in Neuroglia, Cell Line, Tumor (PMID 16675469)
- Fenretinide results in increased cell death, in Jurkat Cells (PMID 18676402)
- Oxygen deficiency inhibits the reaction [Fenretinide results in increased cell death], in Jurkat Cells (PMID 18676402)
- [Oxygen deficiency results in increased susceptibility to Fenretinide] which results in increased cell death, in Leukocytes, Tumor Cells, Cultured (PMID 20038611)
- Fenretinide results in decreased cell population proliferation, in Melanocytes, Cell Line, Tumor (PMID 20546536)
- Fenretinide results in decreased cell population proliferation, in Hepatocytes, Cell Line, Tumor (PMID 17159502)
- Fenretinide results in decreased cell population proliferation, in Hep G2 Cells (PMID 17159502)
- Fenretinide results in decreased cell population proliferation, in Jurkat Cells (PMID 9343396)
- HSPA5 mutant form promotes the reaction [Fenretinide results in decreased cell population proliferation], in Melanocytes, Cell Line, Tumor (PMID 20546536)
- Acetylcysteine inhibits the reaction [Fenretinide affects glutathione metabolic process], in Retina, Cell Line, Tumor (PMID 25246272)
- Acetylcysteine inhibits the reaction [[Fenretinide affects glutathione metabolic process] which results in decreased abundance of Glutathione], in Retina, Cell Line, Tumor (PMID 25246272)
- Buthionine Sulfoximine promotes the reaction [Fenretinide affects glutathione metabolic process], in Retina, Cell Line, Tumor (PMID 25246272)
- Buthionine Sulfoximine promotes the reaction [[Fenretinide affects glutathione metabolic process] which results in decreased abundance of Glutathione], in Retina, Cell Line, Tumor (PMID 25246272)
- Fenretinide affects glutathione metabolic process, in Retina, Cell Line, Tumor (PMID 25246272)
- Fenretinide affects glutathione metabolic process, in Prostate, Cell Line, Tumor (PMID 25246272)
- [Fenretinide affects glutathione metabolic process] which results in decreased abundance of Glutathione, in Retina, Cell Line, Tumor (PMID 25246272)
- [Fenretinide affects glutathione metabolic process] which results in decreased abundance of Glutathione, in Prostate, Cell Line, Tumor (PMID 25246272)
- U 0126 inhibits the reaction [Fenretinide affects glutathione metabolic process], in Retina, Cell Line, Tumor (PMID 25246272)
- U 0126 inhibits the reaction [[Fenretinide affects glutathione metabolic process] which results in decreased abundance of Glutathione], in Retina, Cell Line, Tumor (PMID 25246272)
- 6-Aminonicotinamide promotes the reaction [Fenretinide results in increased positive regulation of cell death], in Retina, Cell Line, Tumor (PMID 25246272)
- BI D1870 promotes the reaction [Fenretinide results in increased positive regulation of cell death], in Retina, Cell Line, Tumor (PMID 25246272)
- Deoxyglucose promotes the reaction [Fenretinide results in increased positive regulation of cell death], in Retina, Cell Line, Tumor (PMID 25246272)
- Fenretinide results in increased positive regulation of cell death, in Retina, Cell Line, Tumor (PMID 25246272)
- Fenretinide results in increased positive regulation of cell death, in Prostate, Cell Line, Tumor (PMID 25246272)
- GSK3B protein mutant form inhibits the reaction [Fenretinide results in increased positive regulation of cell death], in Prostate, Cell Line, Tumor (PMID 25246272)
- U 0126 inhibits the reaction [Fenretinide results in increased positive regulation of cell death], in Retina, Cell Line, Tumor (PMID 25246272)
- Fenretinide results in increased positive regulation of reactive oxygen species biosynthetic process, in Retina, Cell Line, Tumor (PMID 25246272)
- Fenretinide results in increased positive regulation of reactive oxygen species biosynthetic process, in Prostate, Cell Line, Tumor (PMID 25246272)
- S-ethyl glutathione inhibits the reaction [Fenretinide results in increased positive regulation of reactive oxygen species biosynthetic process], in Retina, Cell Line, Tumor (PMID 25246272)
- Fenretinide affects regulation of mitochondrial membrane potential, in Neuroglia, Cell Line, Tumor (PMID 16675469)
- Fenretinide results in decreased regulation of mitochondrial membrane potential, in Mammary Glands, Human, Cell Line, Tumor (PMID 12213221)
- Fenretinide results in decreased regulation of mitochondrial membrane potential, in Hepatocytes, Cell Line, Tumor (PMID 17159502)
- Fenretinide results in increased response to oxidative stress, in Mammary Glands, Human, Cell Line, Tumor (PMID 12213221)
